TPP regulon
Clostridiales bacterium 1_7_47_FAA, RegPrecise 3

Biological process: Thiamine biosynthesis
Effector: Thiamine pyrophosphate
Regulator family: RF00059
Regulog: TPP - Clostridia-3
Regulator type: RNA regulatory element
Size: 11 genes in 4 operons
Method: comparative genomics reconstruction; positions are relative to the first gene's start codon

Regulated operons:
- thiS-thiF-thiG-thiH-thiE. Element: CCATAAATAGGGGAG... at -301 (score 57.3). Genes: thiS (Cbac1_010100017419): Thiamine biosynthesis protein ThiS; thiF (Cbac1_010100017414): Sulfur carrier protein adenylyltransferase ThiF; thiG (Cbac1_010100017409): Thiazole biosynthesis protein ThiG; thiH (Cbac1_010100017404): Thiazole biosynthesis protein ThiH; thiE (Cbac1_010100017399): Thiamin-phosphate pyrophosphorylase (EC 2.5.1.3).
- thiD-cytX. Element: TAAATAGACAACGGG... at -255 (score 51.1). Genes: thiD (Cbac1_010100007113): Phosphomethylpyrimidine kinase (EC 2.7.4.7); cytX (Cbac1_010100007108): Predicted hydroxymethylpyrimidine transporter CytX.
- thiC. Element: TACAACTACAACAGG... at -220 (score 60). Genes: thiC (Cbac1_010100002944): Thiamin biosynthesis protein ThiC.
- thiW-thiM-thiE. Element: CTAAGTAACAGCAGG... at -179 (score 59.7). Genes: thiW (Cbac1_010100012906): Substrate-specific component ThiW of predicted thiazole ECF transporter; thiM (Cbac1_010100012901): Hydroxyethylthiazole kinase (EC 2.7.1.50); thiE (Cbac1_010100012896): Thiamin-phosphate pyrophosphorylase (EC 2.5.1.3).
